MNXR166116: glycerophospholipid acyltransferase (CoA-dependent)

Reaction: a 1-O-alkyl-2-acyl-sn-glycero-3-phosphocholine + a 1-O-alkyl-sn-glycero-3-phosphoethanolamine = a 1-O-alkyl-sn-glycero-3-phosphocholine + a 1-O-alkyl-2-acyl-sn-glycero-3-phosphoethanolamine
Not balanced or not checked.
Compounds:
- a 1-O-alkyl-2-acyl-sn-glycero-3-phosphocholine (MNXM1105953; chebi:36702), C9H18NO7P*2, charge 0, SMILES [*]OC[C@H](COP(=O)([O-])OCC[N+](C)(C)C)OC([*])=O
- a 1-O-alkyl-sn-glycero-3-phosphoethanolamine (MNXM1108122; chebi:76168), C5H13NO6P*, charge 0, SMILES [*]OC[C@@H](O)COP(=O)([O-])OCC[NH3+]
- a 1-O-alkyl-sn-glycero-3-phosphocholine (MNXM727572; chebi:30909), C8H19NO6P*, charge 0, SMILES [*]OC[C@@H](O)COP(=O)([O-])OCC[N+](C)(C)C
- a 1-O-alkyl-2-acyl-sn-glycero-3-phosphoethanolamine (MNXM730993; chebi:60520), C6H12NO7P*2, charge 0, SMILES [*]OC[C@H](COP(=O)([O-])OCC[NH3+])OC([*])=O
EC numbers: 2.3.1.148 (glycerophospholipid acyltransferase (CoA-dependent))

The same reaction in each source database:
- Rhea 20972: a 1-O-alkyl-sn-glycero-3-phosphoethanolamine + a 1-O-alkyl-2-acyl-sn-glycero-3-phosphocholine = a 1-O-alkyl-2-acyl-sn-glycero-3-phosphoethanolamine + a 1-O-alkyl-sn-glycero-3-phosphocholine
